A KEGG ortholog group

Pathways
* Biosynthesis of siderophore group nonribosomal peptides (map01053)

Functional classification
* KEGG Orthology (KO) > Brite Hierarchies > Protein families: metabolism > Lipid biosynthesis proteins
* KEGG Orthology (KO) > Brite Hierarchies > Protein families: metabolism > Polyketide biosynthesis proteins
* Lipid biosynthesis proteins > Polyketide synthase > Component type
* Polyketide biosynthesis proteins > Nonribosomal peptide synthetase (NRPS) > Nonlinear NRPS > Mycobactin synthetase

The ortholog described above: mycobactin polyketide synthetase MbtD
KEGG ortholog K04791
Symbol: mbtD

Genes in model organisms
* Mycobacterium tuberculosis H37Rv: mbtD

Cross-references
* COG: COG3321

References
* Quadri LE et al. Identification of a Mycobacterium tuberculosis gene cluster encoding the biosynthetic enzymes for assembly of the virulence-conferring siderophore mycobactin. Chem Biol 5:631-45 (1998) PMID:9831524
* LaMarca BB et al. Participation of fad and mbt genes in synthesis of mycobactin in Mycobacterium smegmatis. J Bacteriol 186:374-82 (2004) doi:10.1128/JB.186.2.374-382.2004
